Pathway figure: Lignin response to environmental stimuli
Paper: Factors underlying a latitudinal gradient in the S/G lignin monomer ratio in natural poplar variants. Weiwei Zhu, et al. Proc Natl Acad Sci U S A. 2025 Aug 20;122(34). PMC12403099, F6

Caption: Lignin response to environmental stimuli. (A) Biochemical pathway leading to the precursors of lignin in poplar. The pie chart size corresponds to the relative abundance of each metabolite (SI Appendix, Table S5). FC indicates fold-changes between high and low S/G variants. Yellow and blue colors represent poplars with high and low S/G, respectively. (B) Changes in poplar wood composition in response to environmental factors. Line thickness represents metabolic flux in the lignin pathway. F5H is upregulated in high S/G trees and downregulated in low S/G trees. OMTs were the most highly expressed lignin genes in young xylem samples. LAC, laccase-mediated monolignol oxidation reactions
